Pathway: phenol degradation
Organism: Acinetobacter pittii (strain PHEA-2)

Class: Aromatic compound metabolism

Member: Phenol 2-monooxygenase, oxygenase component MhpL, gene mphL (BDGL_000474), UniProt Q7WTJ6, EC 1.14.13.244
  phenol + NADH + O2 + H(+) => catechol + NAD(+) + H2O [RHEA:57952]
  Evidence for the pathway: by similarity
Member: Phenol hydroxylase P5 protein, gene mphP (BDGL_000470), UniProt Q7WTJ2, EC 1.14.13.7
  phenol + NADPH + O2 + H(+) = catechol + NADP(+) + H2O [RHEA:17061]
  Cofactors: FAD, [2Fe-2S] cluster
